Reaction catalysed:
- CDP-alpha-D-paratose = CDP-3,6-dideoxy-alpha-D-mannose
Rhea reactions: CDP-alpha-D-paratose = CDP-3,6-dideoxy-alpha-D-mannose (RHEA:21656)
Cofactors recorded on its proteins: NAD(+) (1)
Pathways recorded on its proteins:
- Nucleotide-sugar biosynthesis; CDP-3,6-dideoxy-D-mannose biosynthesis; CDP-3,6-dideoxy-D-mannose from CTP and alpha-D-glucose 1-phosphate (1)

Swiss-Prot proteins (1 in 1 organisms):
- Salmonella typhi: rfbE (P14169)

This is EC 5.1.3.10, CDP-paratose 2-epimerase.
Other names: CDP-abequose epimerase; CDP-D-abequose 2-epimerase; CDP-paratose epimerase; CDP-tyvelose 2-epimerase; cytidine diphosphate paratose-2-epimerase; cytidine diphosphoabequose epimerase; cytidine diphosphodideoxyglucose epimerase; cytidine diphosphoparatose epimerase
Class: Isomerases (EC 5.-.-.-) > Racemases and epimerases (EC 5.1.-.-) > Acting on carbohydrates and derivatives (EC 5.1.3.-)
Comments:
- CDP-paratose (CDP-3,6-dideoxy-D-glucose), is more systematically called CDP-alpha-3,6-dideoxy-D-ribo-hexose.
- CDP-tyvelose (CDP-3,6-dideoxy-D-mannose) is systematically called CDP-3,6-dideoxy-D-arabino-hexose.
